Proposed mechanism underlying FGF-mediated inhibition of RhoA after ICH
Fibroblast growth factors preserve blood-brain barrier integrity through RhoA inhibition after intracerebral hemorrhage in mice. Bin Huang, et al. Neurobiol Dis. ;46(1):204-214. PMC3299916, Figure 8

Proposed mechanism underlying FGF-mediated inhibition of RhoA after ICH. Thrombin, produced through activation of the coagulation cascade, binds on endothelial PAR-1, leading to activation of RhoA and ROCK. The latter induces phosphorylation and disintegration of adheres junctions proteins, thus facilitating the development of vasogenic brain edema after ICH. FGFs suppress RhoA via FGFR-induced activation of the PI3K-Akt-Rac1 signaling pathway. Co-administrations of FGFR inhibitor PD173074 or PI3K inhibitor LY294002, combined with FGF2 were utilized to study the suggested signaling pathway. Y27632 was additionally administered to confirm that ROCK inhibition confers neuroprotection after ICH. FGFs: Fibroblast growth factors, FGFR: Fibroblast growth factor receptor, ICH: intracerebral hemorrhage, PAR-1: Protease-activated receptor-1.
